mutual gliding-motility protein MglA
KEGG ortholog K24105
Symbol: mglA

Functional classification
KEGG Orthology (KO) > Not Included in Pathway or Brite > Unclassified: signaling and cellular processes > Cell motility

Cross-references
COG: COG2229

References
Hartzell P and Kaiser D. Function of MglA, a 22-kilodalton protein essential for gliding in Myxococcus xanthus. J Bacteriol 173:7615-24 (1991) PMID:1938957
Zirkle R et al. Cloning, sequence analysis and disruption of the mglA gene involved in swarming motility of Sorangium cellulosum So ce26, a producer of the antifungal polyketide antibiotic soraphen A. J Biosci Bioeng 97:267-74 (2004) doi:10.1016/S1389-1723(04)70202-9
